Cytochrome b (gene CYTB, UniProt B1P081, BMDBP01502)

Organism: Bos taurus
Type: enzyme
General function: Energy production and conversion
Specific function: Component of the ubiquinol-cytochrome c reductase complex (complex III or cytochrome b-c1 complex) that is part of the mitochondrial respiratory chain. The b-c1 complex mediates electron transfer from ubiquinol to cytochrome c. Contributes to the generation of a proton gradient across the mitochondrial membrane that is then used for ATP synthesis.

Associated metabolites
Iron; Heme